Caption: . Schematic of glycolysis and the HBP. HBP, hexosamine biosynthetic pathway.
Paper: Glycolysis and the Hexosamine Biosynthetic Pathway as Novel Targets for Upper and Lower Airway Inflammation. Young Hyo Kim, et al. Allergy Asthma Immunol Res. 2018 Jan;10(1):6-11. PMC5705485, F1
Pathway figure: Glycolysis and the Hexosamine Biosynthetic Pathway as Novel Targets for Upper and Lower Airway Inflammation
